Reaction: 1,2-Diacyl-sn-glycerol(18:0/18:3(9Z,12Z,15Z)) (MNXM1091536) + ATP (MNXM3) = 1-octadecanoyl-2-9,12,15-octadecatrienoyl-sn-glycerol-3-phosphate (MNXM1093548) + ADP (MNXM40333)
Not balanced or not checked.
Compounds:
- 1,2-Diacyl-sn-glycerol(18:0/18:3(9Z,12Z,15Z)) (MNXM1091536; biggM:12dgr180183n3)
- ATP (MNXM3; chebi:30616), C10H12N5O13P3, charge -4, SMILES NC1=NC=NC2=C1N=CN2[C@@H]1O[C@H](COP(=O)([O-])OP(=O)([O-])OP(=O)([O-])[O-])[C@@H](O)[C@H]1O
- 1-octadecanoyl-2-9,12,15-octadecatrienoyl-sn-glycerol-3-phosphate (MNXM1093548; biggM:pa180183n3)
- ADP (MNXM40333; chebi:456216), C10H12N5O10P2, charge -3, SMILES NC1=NC=NC2=C1N=CN2[C@@H]1O[C@H](COP(=O)([O-])OP(=O)([O-])[O-])[C@@H](O)[C@H]1O

The same reaction in each source database:
- BiGG: ADP C10H12N5O10P2 + H+ + 1-octadecanoyl-2-9,12,15-octadecatrienoyl-sn-glycerol-3-phosphate = ATP C10H12N5O13P3 + 1,2-Diacyl-sn-glycerol(18:0/18:3(9Z,12Z,15Z))

Names: Diacylglycerol kinase(18:0/18:3(9Z,12Z,15Z))

Source identifiers: BiGG DAGK_STC_ALNA_c
MetaNetX MNXR155651
